# Isoflavone
KEGG compound C00799

Properties:
Formula: C15H10O2
Exact mass: 222.0681
Mol weight: 222.24

Reactions:
UDP-glucose + Isoflavone <=> UDP + Isoflavone 7-O-beta-D-glucoside (R07332, EC 2.4.1.170)
Isoflavone + [Reduced NADPH---hemoprotein reductase] + Oxygen <=> 2'-Hydroxyisoflavone + [Oxidized NADPH---hemoprotein reductase] + H2O (R07371, EC 1.14.14.90)

Comment:
Generic compound in reaction hierarchy

Cross-references:
PubChem: 4057
ChEBI: 18220
J-GLOBAL: J46.301I
